A glycan

Properties:
  Mass: 2051.8 (Cer)
  Composition: (Gal)6 (Glc)1 (GlcNAc)3 (Neu5Gc)1 (Cer)1

This glycan is (Gal)6 (Glc)1 (GlcNAc)3 (Neu5Gc)1 (Cer)1.
KEGG glycan G03842

Cross-references:
  CCSD
  GlyTouCan: G68179KK
  JCGGDB: JCGG-STR000498
